OR10A2 (Homo sapiens): relations recorded in Comparative Toxicogenomics Database

OR10A2 is affected by benzo[a]pyrene [PMID 27901495]; bis(2-ethylhexyl) phthalate [PMID 31163220]; silicon dioxide [PMID 25895662].